# LRIG3
Type: protein
Organism: Homo sapiens
Identifier: Q6UXM1
Protein name: Leucine-rich repeats and immunoglobulin-like domains protein 3

Curated causal relations that act on it:
LRIG1 (Leucine-rich repeats and immunoglobulin-like domains protein 1) down-regulates LRIG3 (indirect).
  Evidence (PMID 23723069; Homo sapiens): Lrig1 destabilizes lrig3, limiting lrig3's positive effects on receptors and identifying lrig3 as a new target of lrig1.